eaf1 (ZFIN:ZDB-GENE-040625-109)
Organism: Danio rerio
Type: Gene Ontology causal activity model

Annotated activities:
- eaf1 has armadillo repeat domain binding [direct assay: PMID 23364330]
- eaf1 has beta-catenin binding; input ctnnb1 [physical interaction: PMID 23364330]
- eaf1 has beta-catenin binding; input ctnnb2 [physical interaction: PMID 23364330]
- eaf1 has chromatin binding [direct assay: PMID 24445282]
- eaf1 acts causally upstream of or within regulation of Wnt signaling pathway [genetic interaction: PMID 19380582]
- eaf1 acts causally upstream of or within cell migration involved in gastrulation [genetic interaction: PMID 19380582]
- eaf1 acts causally upstream of or within heart development [genetic interaction: PMID 19380582]
- eaf1 acts causally upstream of or within pancreas development [genetic interaction: PMID 19380582]
- eaf1 acts causally upstream of or within definitive hemopoiesis [mutant phenotype: PMID 24445282]
- eaf1 acts causally upstream of or within convergent extension involved in axis elongation [mutant phenotype: PMID 19380582]
- eaf1 acts causally upstream of or within negative regulation of transcription by RNA polymerase II [direct assay: PMID 24445282]
- eaf1 acts causally upstream of or within muscle cell migration [genetic interaction: PMID 19380582]
- eaf1 acts causally upstream of or within convergent extension involved in organogenesis [genetic interaction: PMID 19380582]
- eaf1 acts causally upstream of or within primitive hemopoiesis [genetic interaction: PMID 24445282]
- eaf1 has protein binding; input smad3a [physical interaction: PMID 28887217]
- eaf1 has protein binding; input smad4a [physical interaction: PMID 28887217]
- eaf1 has protein binding; input smad2 [physical interaction: PMID 28887217]
- eaf1 has protein binding; input foxh1 [physical interaction: PMID 28887217]
- eaf1 has protein binding; input tp53 [physical interaction: PMID 28887217]
- eaf1 has protein binding; input jun [physical interaction: PMID 23364330]